Epb41l5 (MGI:MGI:103006)
GO-CAM causal activity model. Organism: Mus musculus.

Annotated activities:
- Epb41l5 acts causally upstream of or within actin cytoskeleton organization (occurs in mesodermal cell; occurs in neural ectoderm) [PMID 17507402]
- Epb41l5 acts causally upstream of or within neural plate morphogenesis [PMID 17507402]
- Epb41l5 acts causally upstream of or within actin cytoskeleton organization [PMID 17507402]
- Epb41l5 acts causally upstream of or within mesoderm migration involved in gastrulation [PMID 18794329]
- Epb41l5 acts causally upstream of or within embryonic foregut morphogenesis [PMID 18794329]
- Epb41l5 acts causally upstream of or within post-transcriptional regulation of gene expression [PMID 18794329]
- Epb41l5 acts causally upstream of or within somitogenesis [PMID 18794329]
- Epb41l5 acts causally upstream of or within positive regulation of epithelial cell migration [PMID 18794329]
- Epb41l5 acts causally upstream of or within negative regulation of protein binding (input Ctnnd1) [PMID 18794329]
- Epb41l5 acts causally upstream of or within substrate-dependent cell migration, cell attachment to substrate [PMID 18794329]
- Epb41l5 acts causally upstream of or within axial mesoderm morphogenesis [PMID 17507402]
- Epb41l5 acts causally upstream of or within in utero embryonic development [PMID 18794329]
- Epb41l5 acts causally upstream of or within positive regulation of protein binding (input Itgb1) [PMID 18794329]
- Epb41l5 acts causally upstream of or within positive regulation of protein binding (input Ctnnd1) [PMID 18794329]
- Epb41l5 acts causally upstream of or within axial mesoderm development (results in development of mesenchyme) [PMID 15755804]
- Epb41l5 acts causally upstream of or within cellular response to transforming growth factor beta stimulus [PMID 18794329]
- Epb41l5 acts causally upstream of or within unidimensional cell growth [PMID 20103536]
- Epb41l5 acts in epithelial to mesenchymal transition [PMID 18794329]
- Epb41l5 acts causally upstream of or within positive regulation of focal adhesion assembly [PMID 18794329]
- Epb41l5 acts causally upstream of or within cell morphogenesis (occurs in node) [PMID 20678497]
- Epb41l5 acts causally upstream of or within endoderm development [PMID 18794329]
- Epb41l5 acts causally upstream of or within ectoderm development [PMID 18794329]
- Epb41l5 acts in epithelial to mesenchymal transition (occurs in primitive streak) [PMID 17507402]
- Epb41l5 acts causally upstream of or within epithelial cell morphogenesis [PMID 18794329]
- Epb41l5 acts causally upstream of or within positive regulation of cell-matrix adhesion [PMID 18794329]
- Epb41l5 acts causally upstream of or within left/right axis specification (occurs in embryo) [PMID 20678497]
- Epb41l5 acts causally upstream of or within regulation of establishment of protein localization [PMID 18794329]
- Epb41l5 acts causally upstream of or within paraxial mesoderm development (results in development of head paraxial mesenchyme) [PMID 15755804]
- Epb41l5 acts causally upstream of or within actomyosin structure organization [PMID 20103536]
- Epb41l5 acts causally upstream of or within paraxial mesoderm development (results in development of trunk paraxial mesenchyme) [PMID 15755804]
- Epb41l5 acts causally upstream of or within somite rostral/caudal axis specification [PMID 18794329]
- Epb41l5 acts causally upstream of or within apical constriction [PMID 20103536]
- Epb41l5 acts causally upstream of or within mesoderm development [PMID 18794329]
- Epb41l5 acts causally upstream of or within actin cytoskeleton organization (occurs in mesodermal cell; occurs in embryo mesoderm) [PMID 17507402]
- Epb41l5 acts causally upstream of or within negative regulation of cell-cell adhesion [PMID 18794329]
- Epb41l5 has protein binding; input Ctnnd1 [PMID 18794329]
- Epb41l5 has protein binding; input Itgb1 [PMID 18794329]
- Epb41l5 has protein binding; input Pxn [PMID 18794329]
- Epb41l5 has protein domain specific binding; input Ctnnd1 [PMID 18794329]
Other statements:
- Epb41l5 (located in cell leading edge) [PMID 18794329]
- Epb41l5 (located in focal adhesion) [PMID 18794329]
- Epb41l5 (located in plasma membrane) [PMID 18794329]
- Epb41l5 (located in ruffle membrane) [PMID 18794329]